yxkI
Bacillus subtilis 168, DBTBS 4.1

Genes
Genes Synonyms Direction Genome position Function COG ID
yxkI
+ 3981227..3982915 COG0501O

Operon evidence: Northern blotting (2.0 kb transcript)
Reference: Yoshida K, et al. (2000)
Comments: A 1.1 kb and a 2.0 kb transcript were found. The 1.1 kb transcript is too short to cover the yxkI gene. The 2.0 kb transcript may be long enough to cover yxkI and the downstream yxzE, but is not indicted as such in Yoshida's paper.

Promoters

No Data

Terminator

No Data
